Slc27a3, solute carrier family 27 (fatty acid transporter), member 3 (Mus musculus)

Lipid-related gene in the LIPID MAPS Proteome Database (LMP003876). Gene ID 26568. UniProt O88561.

Synonyms: Acsvl3; FATP3; Vlcs-3
Map Location: 3 3 F2
GO function: fatty-acyl-CoA synthase activity (IMP); long-chain fatty acid-CoA ligase activity (TAS)
GO process: acyl-CoA metabolic process (IC); long-chain fatty acid metabolic process (TAS)
GO component: membrane (IEA); mitochondrion (IDA)
Domains: AMP-binding enzyme C-terminal domain; AMP-binding, conserved site; AMP-dependent synthetase/ligase